An enzyme

Name of this enzyme: Transferred to 3.6.4.2
EC 3.6.1.33
Class: Hydrolases > Acting on acid anhydrides > In phosphorus-containing anhydrides

Comment:
  Transferred entry: dynein ATPase. Now EC 3.6.4.2, dynein ATPase

History:
  EC 3.6.1.33 created 1984, deleted 2000
